rbm24a (ZFIN:ZDB-GENE-040628-1)
Organism: Danio rerio
Type: Gene Ontology causal activity model

Annotated activities:
- rbm24a acts causally upstream of or within atrial cardiac muscle tissue development [mutant phenotype: PMID 22011202]
- rbm24a acts causally upstream of or within regulation of sarcomere organization [mutant phenotype: PMID 22345307]
- rbm24a acts causally upstream of or within circulatory system development [genetic interaction: PMID 22011202]
- rbm24a acts causally upstream of or within somitogenesis [mutant phenotype: PMID 25170925]
- rbm24a acts causally upstream of or within heart looping [mutant phenotype: PMID 22011202]
- rbm24a acts causally upstream of or within embryonic neurocranium morphogenesis [mutant phenotype: PMID 25170925]
- rbm24a acts causally upstream of or within skeletal muscle tissue development [mutant phenotype: PMID 25170925]
- rbm24a acts causally upstream of or within mRNA processing [mutant phenotype: PMID 25170925]